lipoyl(octanoyl) transferase
Rhea reaction RHEA:17665 (part 1 of 2)

Enzyme classification: EC 2.3.1.181, lipoyl(octanoyl) transferase
Equation: octanoyl-[ACP] + L-lysyl-[protein] = N(6)-octanoyl-L-lysyl-[protein] + holo-[ACP] + H(+)
Left side:
- octanoyl-[ACP]: GENERIC:9636; reactive part O-(S-octanoylpantetheine-4'-phosphoryl)-L-serine residue (CHEBI:78463)
- L-lysyl-[protein]: GENERIC:9752; reactive part L-lysine residue (CHEBI:29969)
Right side:
- N(6)-octanoyl-L-lysyl-[protein]: GENERIC:9928; reactive part N(6)-octanoyl-L-lysine residue (CHEBI:78809)
- holo-[ACP]: GENERIC:9685; reactive part O-(pantetheine-4'-phosphoryl)-L-serine residue (CHEBI:64479)
- H(+) [hydron]: CHEBI:15378; formula H, charge 1; SMILES [H+]
Reaction SMILES (left to right): *N[C@@H](COP(=O)([O-])OCC(C)(C)[C@@H](O)C(=O)NCCC(=O)NCCSC(=O)CCCCCCC)C(*)=O.*N[C@@H](CCCC[NH3+])C(*)=O>>*N[C@@H](CCCCNC(=O)CCCCCCC)C(*)=O.*N[C@@H](COP(=O)([O-])OCC(C)(C)[C@@H](O)C(=O)NCCC(=O)NCCS)C(*)=O.[H+]
Status: approved, chemically balanced.
Gene Ontology function: GO:0033819 lipoyl(octanoyl) transferase activity
Cross-references: EcoCyc RXN0-947; MetaCyc RXN0-947; KEGG R07766

Enzymes curated in Swiss-Prot (463 proteins, 460 organisms):
- Arabidopsis thaliana (Mouse-ear cress): LIP2P2, Octanoyltransferase LIP2p2, chloroplastic (P0C7R2; experimental; PMID:23581459); LIP2P, Octanoyltransferase LIP2p, chloroplastic (Q948J9; experimental; PMID:11602263); LIP2, Octanoyltransferase LIP2, mitochondrial (Q9SXP7; experimental; PMID:11427685)
- Bacillus subtilis (strain 168): lipM, Octanoyltransferase LipM (P54511; experimental; PMID:20882995)
- Mus musculus (Mouse): Lipt2, Octanoyl-[acyl-carrier-protein]:protein N-octanoyltransferase LIPT2, mitochondrial (Q9D009; physiological direction left-to-right; experimental; PMID:29987032)
- Acidiphilium cryptum (strain JF-5): lipB, Octanoyltransferase (A5G0V3; by sequence model)
- Acidobacterium capsulatum (strain ATCC 51196 / DSM 11244 / BCRC 80197 / JCM 7670 / NBRC 15755 / NCIMB 13165 / 161): lipB, Octanoyltransferase (C1F3S1; by sequence model)
- Acidothermus cellulolyticus (strain ATCC 43068 / DSM 8971 / 11B): lipB, Octanoyltransferase (A0LTE0; by sequence model)
- Acinetobacter baylyi (strain ATCC 33305 / BD413 / ADP1): lipB, Octanoyltransferase (Q6F8H3; by sequence model)
- Actinobacillus pleuropneumoniae serotype 3 (strain JL03): lipB, Octanoyltransferase (B0BRS0; by sequence model)
- Actinobacillus pleuropneumoniae serotype 5b (strain L20): lipB, Octanoyltransferase (A3N2P2; by sequence model)
- Actinobacillus pleuropneumoniae serotype 7 (strain AP76): lipB, Octanoyltransferase (B3H2J1; by sequence model)
- Actinobacillus succinogenes (strain ATCC 55618 / DSM 22257 / CCUG 43843 / 130Z): lipB, Octanoyltransferase (A6VM78; by sequence model)
- Aeromonas hydrophila subsp. hydrophila (strain ATCC 7966 / DSM 30187 / BCRC 13018 / CCUG 14551 / JCM 1027 / KCTC 2358 / NCIMB 9240 / NCTC 8049): lipB, Octanoyltransferase (A0KNA1; by sequence model)
- Aeromonas salmonicida (strain A449): lipB, Octanoyltransferase (A4SJV7; by sequence model)
- Afipia carboxidovorans (strain ATCC 49405 / DSM 1227 / KCTC 32145 / OM5) (Oligotropha carboxidovorans): lipB, Octanoyltransferase (B6JF54; by sequence model)
- Agrobacterium fabrum (strain C58 / ATCC 33970) (Agrobacterium tumefaciens (strain C58)): lipB, Octanoyltransferase (Q8UF44; by sequence model)
- Albidiferax ferrireducens (strain ATCC BAA-621 / DSM 15236 / T118) (Rhodoferax ferrireducens): lipB, Octanoyltransferase (Q21RG9; by sequence model)
- Alcanivorax borkumensis (strain ATCC 700651 / DSM 11573 / NCIMB 13689 / SK2): lipB, Octanoyltransferase (Q0VN37; by sequence model)
- Aliivibrio fischeri (strain ATCC 700601 / ES114) (Vibrio fischeri): lipB, Octanoyltransferase (Q5E6V8; by sequence model)
- Alkalilimnicola ehrlichii (strain ATCC BAA-1101 / DSM 17681 / MLHE-1): lipB, Octanoyltransferase (Q0ACA3; by sequence model)
- Alkaliphilus metalliredigens (strain QYMF): lipB, Octanoyltransferase (A6TWD0; by sequence model)
- Anaplasma marginale (strain Florida): lipB, Octanoyltransferase (B9KJ95; by sequence model)
- Anaplasma marginale (strain St. Maries): lipB, Octanoyltransferase (Q5PA33; by sequence model)
- Anaplasma phagocytophilum (strain HZ): lipB, Octanoyltransferase (Q2GL91; by sequence model)
- Anoxybacillus flavithermus (strain DSM 21510 / WK1): lipM, Octanoyltransferase LipM (B7GHD6; by sequence model)
- Aromatoleum aromaticum (strain DSM 19018 / LMG 30748 / EbN1) (Azoarcus sp. (strain EbN1)): lipB, Octanoyltransferase (Q5P4B9; by sequence model)
- Arthrobacter sp. (strain FB24): lipB, Octanoyltransferase (A0JVC9; by sequence model)
- Azoarcus olearius: lipB, Octanoyltransferase (A1K1U6; by sequence model)
- Azotobacter vinelandii (strain DJ / ATCC BAA-1303): lipB, Octanoyltransferase (C1DMR0; by sequence model)
- Bacillus anthracis: lipM, Octanoyltransferase LipM (Q81M24; by sequence model)
- Bacillus cereus (strain ATCC 14579 / DSM 31 / CCUG 7414 / JCM 2152 / NBRC 15305 / NCIMB 9373 / NCTC 2599 / NRRL B-3711): lipM, Octanoyltransferase LipM (Q818P0; by sequence model)
- Bacillus velezensis (strain DSM 23117 / BGSC 10A6 / LMG 26770 / FZB42) (Bacillus amyloliquefaciens subsp. plantarum): lipM, Octanoyltransferase LipM (A7Z6M0; by sequence model)
- Bacteroides fragilis (strain ATCC 25285 / DSM 2151 / CCUG 4856 / JCM 11019 / LMG 10263 / NCTC 9343 / Onslow / VPI 2553 / EN-2): lipB, Octanoyltransferase (Q5LDM3; by sequence model)
- Bacteroides fragilis (strain YCH46): lipB, Octanoyltransferase (Q64UP8; by sequence model)
- Bacteroides thetaiotaomicron (strain ATCC 29148 / DSM 2079 / JCM 5827 / CCUG 10774 / NCTC 10582 / VPI-5482 / E50): lipB, Octanoyltransferase (Q8A8S8; by sequence model)
- Bartonella bacilliformis (strain ATCC 35685 / KC583 / Herrer 020/F12,63): lipB, Octanoyltransferase (A1UT80; by sequence model)
- Bartonella henselae (strain ATCC 49882 / DSM 28221 / CCUG 30454 / Houston 1) (Rochalimaea henselae): lipB, Octanoyltransferase (Q6G3I3; by sequence model)
- Bartonella quintana (strain Toulouse) (Rochalimaea quintana): lipB, Octanoyltransferase (Q6FZQ9; by sequence model)
- Bartonella tribocorum (strain DSM 28219 / CCUG 45778 / CIP 105476 / IBS 506): lipB, Octanoyltransferase (A9IVX0; by sequence model)
- Baumannia cicadellinicola subsp. Homalodisca coagulata: lipB, Octanoyltransferase (Q1LTM4; by sequence model)
- Bdellovibrio bacteriovorus (strain ATCC 15356 / DSM 50701 / NCIMB 9529 / HD100): lipB, Octanoyltransferase (Q6MPS6; by sequence model)
- Bordetella avium (strain 197N): lipB, Octanoyltransferase (Q2L1E2; by sequence model)
- Bordetella bronchiseptica (strain ATCC BAA-588 / NCTC 13252 / RB50) (Alcaligenes bronchisepticus): lipB, Octanoyltransferase (Q7WR01; by sequence model)
- Bordetella parapertussis (strain 12822 / ATCC BAA-587 / NCTC 13253): lipB, Octanoyltransferase (Q7W223; by sequence model)
- Bordetella pertussis (strain Tohama I / ATCC BAA-589 / NCTC 13251): lipB, Octanoyltransferase (Q7W0K9; by sequence model)
- Bordetella petrii (strain ATCC BAA-461 / DSM 12804 / CCUG 43448 / CIP 107267 / Se-1111R): lipB, Octanoyltransferase (A9IH67; by sequence model)
- Bradyrhizobium diazoefficiens (strain JCM 10833 / BCRC 13528 / IAM 13628 / NBRC 14792 / USDA 110): lipB, Octanoyltransferase (Q89JM6; by sequence model)
- Bradyrhizobium sp. (strain BTAi1 / ATCC BAA-1182): lipB, Octanoyltransferase (A5EL70; by sequence model)
- Bradyrhizobium sp. (strain ORS 278): lipB, Octanoyltransferase (A4YT30; by sequence model)
- Brevibacillus brevis (strain 47 / JCM 6285 / NBRC 100599): lipM, Octanoyltransferase LipM (C0ZBW9; by sequence model)
- Brucella abortus (strain 2308): lipB, Octanoyltransferase (Q2YKK8; by sequence model)
- Brucella abortus biovar 1 (strain 9-941): lipB, Octanoyltransferase (Q577Y8; by sequence model)
- Brucella melitensis biotype 1 (strain ATCC 23456 / CCUG 17765 / NCTC 10094 / 16M): lipB, Octanoyltransferase (Q8YC54; by sequence model)
- Brucella melitensis biotype 2 (strain ATCC 23457): lipB, Octanoyltransferase (C0RLB0; by sequence model)
- Brucella suis biovar 1 (strain 1330): lipB, Octanoyltransferase (Q8FW72; by sequence model)
- Buchnera aphidicola subsp. Acyrthosiphon pisum (strain APS) (Acyrthosiphon pisum symbiotic bacterium): lipB, Octanoyltransferase (P57356; by sequence model)
- Buchnera aphidicola subsp. Baizongia pistaciae (strain Bp): lipB, Octanoyltransferase (Q89AL8; by sequence model)
- Buchnera aphidicola subsp. Schizaphis graminum (strain Sg): lipB, Octanoyltransferase (Q8K9Q3; by sequence model)
- Burkholderia ambifaria (strain ATCC BAA-244 / DSM 16087 / CCUG 44356 / LMG 19182 / AMMD) (Burkholderia cepacia (strain AMMD)): lipB, Octanoyltransferase (Q0BBH9; by sequence model)
- Burkholderia ambifaria (strain MC40-6): lipB, Octanoyltransferase (B1YNM7; by sequence model)
- Burkholderia cenocepacia (strain HI2424): lipB, Octanoyltransferase (A0KAV9; by sequence model)
- Burkholderia lata (strain ATCC 17760 / DSM 23089 / LMG 22485 / NCIMB 9086 / R18194 / 383): lipB, Octanoyltransferase (Q39CJ1; by sequence model)
- Burkholderia mallei (strain ATCC 23344): lipB, Octanoyltransferase (Q62N15; by sequence model)
- Burkholderia mallei (strain NCTC 10229): lipB, Octanoyltransferase (A2S5Y8; by sequence model)
- Burkholderia mallei (strain NCTC 10247): lipB, Octanoyltransferase (A3MR18; by sequence model)
- Burkholderia mallei (strain SAVP1): lipB, Octanoyltransferase (A1V017; by sequence model)
- Burkholderia multivorans (strain ATCC 17616 / 249): lipB, Octanoyltransferase (A9AEG7; by sequence model)
- Burkholderia orbicola (strain AU 1054): lipB, Octanoyltransferase (Q1BT81; by sequence model)
- Burkholderia orbicola (strain MC0-3): lipB, Octanoyltransferase (B1JZ91; by sequence model)
- Burkholderia pseudomallei (strain 1106a): lipB, Octanoyltransferase (A3NQX5; by sequence model)
- Burkholderia pseudomallei (strain 1710b): lipB, Octanoyltransferase (Q3JWL3; by sequence model)
- Burkholderia pseudomallei (strain 668): lipB, Octanoyltransferase (A3N575; by sequence model)
- Burkholderia pseudomallei (strain K96243): lipB, Octanoyltransferase (Q63XX6; by sequence model)
- Burkholderia thailandensis (strain ATCC 700388 / DSM 13276 / CCUG 48851 / CIP 106301 / E264): lipB, Octanoyltransferase (Q2T1K6; by sequence model)
- Burkholderia vietnamiensis (strain G4 / LMG 22486) (Burkholderia cepacia (strain R1808)): lipB, Octanoyltransferase (A4JI72; by sequence model)
- Caldanaerobacter subterraneus subsp. tengcongensis (strain DSM 15242 / JCM 11007 / NBRC 100824 / MB4) (Thermoanaerobacter tengcongensis): lipB, Octanoyltransferase (Q8R9E0; by sequence model)
- Caldicellulosiruptor bescii (strain ATCC BAA-1888 / DSM 6725 / KCTC 15123 / Z-1320) (Anaerocellum thermophilum): lipB, Octanoyltransferase (B9MQ23; by sequence model)
- Caldicellulosiruptor saccharolyticus (strain ATCC 43494 / DSM 8903 / Tp8T 6331): lipB, Octanoyltransferase (A4XHV1; by sequence model)
- Carboxydothermus hydrogenoformans (strain ATCC BAA-161 / DSM 6008 / Z-2901): lipM, Octanoyltransferase LipM (Q3AET1; by sequence model)
- Caulobacter vibrioides (strain ATCC 19089 / CIP 103742 / CB 15) (Caulobacter crescentus): lipB, Octanoyltransferase (Q9A6B8; by sequence model)
- Cellvibrio japonicus (strain Ueda107) (Pseudomonas fluorescens subsp. cellulosa): lipB, Octanoyltransferase (B3PKN9; by sequence model)
- Cereibacter sphaeroides (strain ATCC 17023 / DSM 158 / JCM 6121 / CCUG 31486 / LMG 2827 / NBRC 12203 / NCIMB 8253 / ATH 2.4.1.) (Rhodobacter sphaeroides): lipB, Octanoyltransferase (Q3J5A6; by sequence model)
- Cereibacter sphaeroides (strain ATCC 17025 / ATH 2.4.3) (Rhodobacter sphaeroides): lipB, Octanoyltransferase (A4WQA7; by sequence model)
- Cereibacter sphaeroides (strain ATCC 17029 / ATH 2.4.9) (Rhodobacter sphaeroides): lipB, Octanoyltransferase (A3PH28; by sequence model)
- Chelativorans sp. (strain BNC1): lipB, Octanoyltransferase (Q11JI3; by sequence model)
- Chloroflexus aggregans (strain MD-66 / DSM 9485): lipB, Octanoyltransferase (B8G783; by sequence model)
- Chloroflexus aurantiacus (strain ATCC 29364 / DSM 637 / Y-400-fl): lipB, Octanoyltransferase (B9LM66; by sequence model)
- Chloroflexus aurantiacus (strain ATCC 29366 / DSM 635 / J-10-fl): lipB, Octanoyltransferase (A9WKF8; by sequence model)
- Christiangramia forsetii (strain DSM 17595 / CGMCC 1.15422 / KT0803) (Gramella forsetii): lipB, Octanoyltransferase (A0M5H7; by sequence model)
- Chromobacterium violaceum (strain ATCC 12472 / DSM 30191 / JCM 1249 / CCUG 213 / NBRC 12614 / NCIMB 9131 / NCTC 9757 / MK): lipB, Octanoyltransferase (Q7NTG0; by sequence model)
- Chromohalobacter israelensis (strain ATCC BAA-138 / DSM 3043 / CIP 106854 / NCIMB 13768 / 1H11) (Chromohalobacter salexigens): lipB, Octanoyltransferase (Q1QXA4; by sequence model)
- Citrifermentans bemidjiense (strain ATCC BAA-1014 / DSM 16622 / JCM 12645 / Bem) (Geobacter bemidjiensis): lipB, Octanoyltransferase (B5EDZ5; by sequence model)
- Citrobacter koseri (strain ATCC BAA-895 / CDC 4225-83 / SGSC4696): lipB, Octanoyltransferase (A8AJH4; by sequence model)
- Clavibacter michiganensis subsp. michiganensis (strain NCPPB 382): lipB, Octanoyltransferase (A5CQA0; by sequence model)
- Clavibacter sepedonicus (Clavibacter michiganensis subsp. sepedonicus): lipB, Octanoyltransferase (B0RE23; by sequence model)
- Clostridioides difficile (strain 630) (Peptoclostridium difficile): lipM, Octanoyltransferase LipM (Q189T1; by sequence model)
- Clostridium kluyveri (strain ATCC 8527 / DSM 555 / NBRC 12016 / NCIMB 10680 / K1): lipB, Octanoyltransferase (A5MZJ0; by sequence model)
- Colwellia psychrerythraea (strain 34H / ATCC BAA-681) (Vibrio psychroerythus): lipB, Octanoyltransferase (Q484R7; by sequence model)
- Corynebacterium aurimucosum (strain ATCC 700975 / DSM 44827 / CIP 107346 / CN-1) (Corynebacterium nigricans): lipB, Octanoyltransferase (C3PHK5; by sequence model)
- Corynebacterium diphtheriae (strain ATCC 700971 / NCTC 13129 / Biotype gravis): lipB, Octanoyltransferase (Q6NG87; by sequence model)
- Corynebacterium efficiens (strain DSM 44549 / YS-314 / AJ 12310 / JCM 11189 / NBRC 100395): lipB, Octanoyltransferase (Q8FNP5; by sequence model)
- Corynebacterium glutamicum (strain ATCC 13032 / DSM 20300 / JCM 1318 / BCRC 11384 / CCUG 27702 / LMG 3730 / NBRC 12168 / NCIMB 10025 / NRRL B-2784 / 534): lipB, Octanoyltransferase (Q8NNJ1; by sequence model)
- Corynebacterium glutamicum (strain R): lipB, Octanoyltransferase (A4QFS2; by sequence model)
- Corynebacterium jeikeium (strain K411): lipB, Octanoyltransferase (Q4JWD9; by sequence model)
- Coxiella burnetii (strain CbuG_Q212) (Coxiella burnetii (strain Q212)): lipB, Octanoyltransferase (B6IZL5; by sequence model)
- Coxiella burnetii (strain CbuK_Q154) (Coxiella burnetii (strain Q154)): lipB, Octanoyltransferase (B6J7S2; by sequence model)
- Coxiella burnetii (strain Dugway 5J108-111): lipB, Octanoyltransferase (A9KFW4; by sequence model)
- Coxiella burnetii (strain RSA 331 / Henzerling II): lipB, Octanoyltransferase (A9NDX7; by sequence model)
- Coxiella burnetii (strain RSA 493 / Nine Mile phase I): lipB, Octanoyltransferase (Q83C64; by sequence model)
- Cupriavidus necator (strain ATCC 17699 / DSM 428 / KCTC 22496 / NCIMB 10442 / H16 / Stanier 337) (Ralstonia eutropha): lipB, Octanoyltransferase (Q0KFE7; by sequence model)
- Cupriavidus pinatubonensis (strain JMP 134 / LMG 1197) (Cupriavidus necator (strain JMP 134)): lipB, Octanoyltransferase (Q477G6; by sequence model)
- Cutibacterium acnes (strain DSM 16379 / KPA171202) (Propionibacterium acnes): lipB, Octanoyltransferase (Q6A9W7; by sequence model)
- Cyanidium caldarium (Red alga): lipB, Probable octanoyltransferase (O19898)
- Cytophaga hutchinsonii (strain ATCC 33406 / DSM 1761 / CIP 103989 / NBRC 15051 / NCIMB 9469 / D465): lipB, Octanoyltransferase (Q11XW2; by sequence model)
- Danio rerio (Zebrafish) (Brachydanio rerio): lipt2, Octanoyl-[acyl-carrier-protein]:protein N-octanoyltransferase LIPT2, mitochondrial (Q29R99; physiological direction left-to-right; by similarity)
- Dechloromonas aromatica (strain RCB): lipB, Octanoyltransferase (Q47JD4; by sequence model)
- Deinococcus radiodurans (strain ATCC 13939 / DSM 20539 / JCM 16871 / CCUG 27074 / LMG 4051 / NBRC 15346 / NCIMB 9279 / VKM B-1422 / R1): lipB, Octanoyltransferase (Q9RWA5; by sequence model)
- Delftia acidovorans (strain DSM 14801 / SPH-1): lipB, Octanoyltransferase (A9BPT8; by sequence model)
- Desulforamulus reducens (strain ATCC BAA-1160 / DSM 100696 / MI-1) (Desulfotomaculum reducens): lipB, Octanoyltransferase (A4J246; by sequence model)
- Desulfotalea psychrophila (strain LSv54 / DSM 12343): lipB, Octanoyltransferase (Q6ARJ9; by sequence model)
- Desulfovibrio desulfuricans (strain ATCC 27774 / DSM 6949 / MB): lipB, Octanoyltransferase (B8J3G1; by sequence model)
- Dichelobacter nodosus (strain VCS1703A): lipB, Octanoyltransferase (A5EY93; by sequence model)
- Dictyoglomus thermophilum (strain ATCC 35947 / DSM 3960 / H-6-12): lipB, Octanoyltransferase (B5YD73; by sequence model)
- Dictyoglomus turgidum (strain DSM 6724 / Z-1310): lipB, Octanoyltransferase (B8DZW2; by sequence model)
- Dinoroseobacter shibae (strain DSM 16493 / NCIMB 14021 / DFL 12): lipB, Octanoyltransferase (A8LRT6; by sequence model)
- Drosophila melanogaster (Fruit fly): Lipt2, Putative lipoyltransferase 2, mitochondrial (Q9VN27)
- Ectopseudomonas mendocina (strain ymp) (Pseudomonas mendocina): lipB, Octanoyltransferase (A4XYX4; by sequence model)
- Ehrlichia canis (strain Jake): lipB, Octanoyltransferase (Q3YRI1; by sequence model)
- Ehrlichia chaffeensis (strain ATCC CRL-10679 / Arkansas): lipB, Octanoyltransferase (Q2GH92; by sequence model)
- Ehrlichia ruminantium (strain Gardel): lipB, Octanoyltransferase (Q5FFZ7; by sequence model)
- Ehrlichia ruminantium (strain Welgevonden): lipB, Octanoyltransferase (Q5HAP4; by sequence model)
- Ehrlichia sennetsu (strain ATCC VR-367 / Miyayama) (Neorickettsia sennetsu): lipB, Octanoyltransferase (Q2GEU6; by sequence model)
- Enterobacter sp. (strain 638): lipB, Octanoyltransferase (A4W816; by sequence model)
- Erwinia tasmaniensis (strain DSM 17950 / CFBP 7177 / CIP 109463 / NCPPB 4357 / Et1/99): lipB, Octanoyltransferase (B2VBK0; by sequence model)
- Erythrobacter litoralis (strain HTCC2594): lipB, Octanoyltransferase (Q2NDR7; by sequence model)
- Escherichia coli (strain 55989 / EAEC): lipB, Octanoyltransferase (B7L9H4; by sequence model)
- Escherichia coli (strain ATCC 8739 / DSM 1576 / NBRC 3972 / NCIMB 8545 / WDCM 00012 / Crooks): lipB, Octanoyltransferase (B1IYH8; by sequence model)
- Escherichia coli (strain K12 / MC4100 / BW2952): lipB, Octanoyltransferase (C4ZWB7; by sequence model)
- Escherichia coli (strain K12): lipB, Octanoyltransferase (P60720; by sequence model)
- Escherichia coli (strain SE11): lipB, Octanoyltransferase (B6I139; by sequence model)
- Escherichia coli (strain SMS-3-5 / SECEC): lipB, Octanoyltransferase (B1LKM1; by sequence model)
- Escherichia coli (strain UTI89 / UPEC): lipB, Octanoyltransferase (Q1RET2; by sequence model)
- Escherichia coli O127:H6 (strain E2348/69 / EPEC): lipB, Octanoyltransferase (B7UKS0; by sequence model)
- Escherichia coli O139:H28 (strain E24377A / ETEC): lipB, Octanoyltransferase (A7ZJ18; by sequence model)
- Escherichia coli O157:H7: lipB, Octanoyltransferase (P60721; by sequence model)
- Escherichia coli O157:H7 (strain EC4115 / EHEC): lipB, Octanoyltransferase (B5YQI1; by sequence model)
- Escherichia coli O17:K52:H18 (strain UMN026 / ExPEC): lipB, Octanoyltransferase (B7N9N6; by sequence model)
- Escherichia coli O1:K1 / APEC: lipB, Octanoyltransferase (A1A8Q5; by sequence model)
- Escherichia coli O45:K1 (strain S88 / ExPEC): lipB, Octanoyltransferase (B7MFQ3; by sequence model)
- Escherichia coli O6:H1 (strain CFT073 / ATCC 700928 / UPEC): lipB, Octanoyltransferase (P60722; by sequence model)
- Escherichia coli O6:K15:H31 (strain 536 / UPEC): lipB, Octanoyltransferase (Q0TK43; by sequence model)
- Escherichia coli O7:K1 (strain IAI39 / ExPEC): lipB, Octanoyltransferase (B7NLY9; by sequence model)
- Escherichia coli O8 (strain IAI1): lipB, Octanoyltransferase (B7M5F7; by sequence model)
- Escherichia coli O81 (strain ED1a): lipB, Octanoyltransferase (B7MRR7; by sequence model)
- Escherichia coli O9:H4 (strain HS): lipB, Octanoyltransferase (A7ZXQ7; by sequence model)
- Exiguobacterium artemiae (strain DSM 17290 / CCUG 55495 / CIP 109462 / JCM 13490 / 255-15) (Exiguobacterium sibiricum): lipM, Octanoyltransferase LipM (B1YLP0; by sequence model)
- Exiguobacterium sp. (strain ATCC BAA-1283 / AT1b): lipM, Octanoyltransferase LipM (C4KZ18; by sequence model)
- Flavobacterium johnsoniae (strain ATCC 17061 / DSM 2064 / JCM 8514 / BCRC 14874 / CCUG 350202 / NBRC 14942 / NCIMB 11054 / UW101) (Cytophaga johnsonae): lipB, Octanoyltransferase (A5FIL6; by sequence model)
- Flavobacterium psychrophilum (strain ATCC 49511 / DSM 21280 / CIP 103535 / JIP02/86): lipB, Octanoyltransferase (A6GYW1; by sequence model)
- Francisella tularensis subsp. holarctica (strain FTNF002-00 / FTA): lipB, Octanoyltransferase (A7NC90; by sequence model)
- Francisella tularensis subsp. holarctica (strain LVS): lipB, Octanoyltransferase (Q2A3E7; by sequence model)
- Francisella tularensis subsp. holarctica (strain OSU18): lipB, Octanoyltransferase (Q0BLW1; by sequence model)
- Francisella tularensis subsp. mediasiatica (strain FSC147): lipB, Octanoyltransferase (B2SGJ2; by sequence model)
- Francisella tularensis subsp. novicida (strain ATCC 15482 / CCUG 33449 / U112): lipB, Octanoyltransferase (A0Q6D2; by sequence model)
- Francisella tularensis subsp. tularensis (strain FSC 198): lipB, Octanoyltransferase (Q14HH8; by sequence model)
- Francisella tularensis subsp. tularensis (strain SCHU S4 / Schu 4): lipB, Octanoyltransferase (Q5NG26; by sequence model)
- Francisella tularensis subsp. tularensis (strain WY96-3418): lipB, Octanoyltransferase (A4IXX8; by sequence model)
- Frankia casuarinae (strain DSM 45818 / CECT 9043 / HFP020203 / CcI3): lipB, Octanoyltransferase (Q2JB35; by sequence model)
- Geobacillus kaustophilus (strain HTA426): lipM, Octanoyltransferase LipM (Q5KX81; by sequence model)
- Geobacter metallireducens (strain ATCC 53774 / DSM 7210 / GS-15): lipB, Octanoyltransferase (Q39S09; by sequence model)
- Geobacter sp. (strain M21): lipB, Octanoyltransferase (C6E0V3; by sequence model)
- Geobacter sulfurreducens (strain ATCC 51573 / DSM 12127 / PCA): lipB, Octanoyltransferase (Q74AE2; by sequence model)
- Geotalea uraniireducens (strain Rf4) (Geobacter uraniireducens): lipB, Octanoyltransferase (A5GAC4; by sequence model)
- Gloeobacter violaceus (strain ATCC 29082 / PCC 7421): lipB, Octanoyltransferase (Q7ND22; by sequence model)
- Gluconacetobacter diazotrophicus (strain ATCC 49037 / DSM 5601 / CCUG 37298 / CIP 103539 / LMG 7603 / PAl5): lipB, Octanoyltransferase (A9HJ12; by sequence model)
- Gluconobacter oxydans (strain 621H) (Gluconobacter suboxydans): lipB, Octanoyltransferase (Q5FUX5; by sequence model)
- Haemophilus ducreyi (strain 35000HP / ATCC 700724): lipB, Octanoyltransferase (Q7VKB0; by sequence model)
- Haemophilus influenzae (strain 86-028NP): lipB, Octanoyltransferase (Q4QPL7; by sequence model)
- Haemophilus influenzae (strain ATCC 51907 / DSM 11121 / KW20 / Rd): lipB, Octanoyltransferase (P44464; by sequence model)
- Haemophilus influenzae (strain PittEE): lipB, Octanoyltransferase (A5UBB1; by sequence model)
- Haemophilus influenzae (strain PittGG): lipB, Octanoyltransferase (A5UFJ9; by sequence model)
- Hahella chejuensis (strain KCTC 2396): lipB, Octanoyltransferase (Q2SA37; by sequence model)
- Halalkalibacterium halodurans (strain ATCC BAA-125 / DSM 18197 / FERM 7344 / JCM 9153 / C-125) (Bacillus halodurans): lipM, Octanoyltransferase LipM (Q9K938; by sequence model)
- Halorhodospira halophila (strain DSM 244 / SL1) (Ectothiorhodospira halophila (strain DSM 244 / SL1)): lipB, Octanoyltransferase (A1WVS9; by sequence model)
- Herminiimonas arsenicoxydans: lipB, Octanoyltransferase (A4G9C5; by sequence model)
- Histophilus somni (strain 129Pt) (Haemophilus somnus): lipB, Octanoyltransferase (Q0I1H7; by sequence model)
- Histophilus somni (strain 2336) (Haemophilus somnus): lipB, Octanoyltransferase (B0UVP8; by sequence model)
- Homo sapiens (Human): LIPT2, Octanoyl-[acyl-carrier-protein]:protein N-octanoyltransferase LIPT2, mitochondrial (A6NK58; physiological direction left-to-right; by similarity)
- Hydrogenovibrio crunogenus (strain DSM 25203 / XCL-2) (Thiomicrospira crunogena): lipB, Octanoyltransferase (Q31F43; by sequence model)
- Hyphomonas neptunium (strain ATCC 15444): lipB, Octanoyltransferase (Q0C3A9; by sequence model)
- Idiomarina loihiensis (strain ATCC BAA-735 / DSM 15497 / L2-TR): lipB, Octanoyltransferase (Q5QYE6; by sequence model)
- Jannaschia sp. (strain CCS1): lipB, Octanoyltransferase (Q28SZ3; by sequence model)
- Janthinobacterium sp. (strain Marseille) (Minibacterium massiliensis): lipB, Octanoyltransferase (A6T344; by sequence model)
- Klebsiella pneumoniae subsp. pneumoniae (strain ATCC 700721 / MGH 78578): lipB, Octanoyltransferase (A6T691; by sequence model)
- Klebsiella variicola (strain 342) (Klebsiella pneumoniae): lipB, Octanoyltransferase (B5XZS4; by sequence model)
- Kluyveromyces lactis (strain ATCC 8585 / CBS 2359 / DSM 70799 / NBRC 1267 / NRRL Y-1140 / WM37) (Yeast) (Candida sphaerica): LIPB, Octanoyltransferase, mitochondrial (O13476)
- Kocuria rhizophila (strain ATCC 9341 / DSM 348 / NBRC 103217 / DC2201): lipB, Octanoyltransferase (B2GJ87; by sequence model)
- Koribacter versatilis (strain Ellin345): lipB, Octanoyltransferase (Q1IIJ5; by sequence model)
- Kyrpidia tusciae (strain DSM 2912 / NBRC 15312 / T2) (Bacillus tusciae): lipM, Octanoyltransferase LipM (D5WQ56; by sequence model)
- Laribacter hongkongensis (strain HLHK9): lipB, Octanoyltransferase (C1D5T4; by sequence model)
- Legionella pneumophila (strain Corby): lipB, Octanoyltransferase (A5IC06; by sequence model)
- Legionella pneumophila (strain Lens): lipB, Octanoyltransferase (Q5WWD9; by sequence model)
- Legionella pneumophila (strain Paris): lipB, Octanoyltransferase (Q5X551; by sequence model)
- Legionella pneumophila subsp. pneumophila (strain Philadelphia 1 / ATCC 33152 / DSM 7513): lipB, Octanoyltransferase (Q5ZVC9; by sequence model)
- Leifsonia xyli subsp. xyli (strain CTCB07): lipB, Octanoyltransferase (Q6AFG6; by sequence model)
- Leptospira borgpetersenii serovar Hardjo-bovis (strain JB197): lipB, Octanoyltransferase (Q04TD5; by sequence model)
- Leptospira borgpetersenii serovar Hardjo-bovis (strain L550): lipB, Octanoyltransferase (Q052G1; by sequence model)
- Leptospira interrogans serogroup Icterohaemorrhagiae serovar Lai (strain 56601): lipB, Octanoyltransferase (Q8F5F1; by sequence model)
- Leptospira interrogans serogroup Icterohaemorrhagiae serovar copenhageni (strain Fiocruz L1-130): lipB, Octanoyltransferase (Q72QP1; by sequence model)
- Lysinibacillus sphaericus (strain C3-41): lipM, Octanoyltransferase LipM (B1HS22; by sequence model)
- Macrococcoides caseolyticum (strain JCSC5402) (Macrococcus caseolyticus): lipM, Octanoyltransferase LipM (B9E6R6; by sequence model)
- Magnetococcus marinus (strain ATCC BAA-1437 / JCM 17883 / MC-1): lipB, Octanoyltransferase (A0L510; by sequence model)
- Mannheimia succiniciproducens (strain KCTC 0769BP / MBEL55E): lipB, Octanoyltransferase (Q65RH6; by sequence model)
- Maricaulis maris (strain MCS10) (Caulobacter maris): lipB, Octanoyltransferase (Q0ANV0; by sequence model)
- Maridesulfovibrio salexigens (strain ATCC 14822 / DSM 2638 / NCIMB 8403 / VKM B-1763) (Desulfovibrio salexigens): lipB, Octanoyltransferase (C6BZY6; by sequence model)
- Marinobacter nauticus (strain ATCC 700491 / DSM 11845 / VT8) (Marinobacter aquaeolei): lipB, Octanoyltransferase (A1U3B4; by sequence model)
- Marinomonas sp. (strain MWYL1): lipB, Octanoyltransferase (A6VZ75; by sequence model)
- Mesorhizobium japonicum (strain LMG 29417 / CECT 9101 / MAFF 303099) (Mesorhizobium loti (strain MAFF 303099)): lipB, Octanoyltransferase (Q98KT0; by sequence model)
- Methylibium petroleiphilum (strain ATCC BAA-1232 / LMG 22953 / PM1): lipB, Octanoyltransferase (A2SCI8; by sequence model)
- Methylobacillus flagellatus (strain ATCC 51484 / DSM 6875 / VKM B-1610 / KT): lipB, Octanoyltransferase (Q1GYC2; by sequence model)
- Methylococcus capsulatus (strain ATCC 33009 / NCIMB 11132 / Bath): lipB, Octanoyltransferase (Q60CJ7; by sequence model)
- Moorella thermoacetica (strain ATCC 39073 / JCM 9320): lipM, Octanoyltransferase LipM (Q2RH52; by sequence model)
- Mycobacterium avium (strain 104): lipB, Octanoyltransferase (A0QEY7; by sequence model)
- Mycobacterium bovis (strain ATCC BAA-935 / AF2122/97): lipB, Octanoyltransferase (Q7VEN4; by sequence model)
